Ortholog: superoxide dismutase, Cu-Zn family
KEGG ortholog K16627
Symbol: SOD3
EC: 1.15.1.1

[Functional classification]
KEGG Orthology (KO) > Brite Hierarchies > Protein families: signaling and cellular processes > Glycosaminoglycan binding proteins
Enzymes > 1. Oxidoreductases > 1.15  Acting on superoxide as acceptor > 1.15.1  Acting on superoxide as acceptor (only sub-subclass identified to date) > 1.15.1.1  superoxide dismutase
Glycosaminoglycan binding proteins > Heparan sulfate / Heparin > Enzymes

[Genes in model organisms]
Homo sapiens (human): SOD3
Mus musculus (house mouse): Sod3
Rattus norvegicus (rat): Sod3
Danio rerio (zebrafish): sod3a, sod3b

[Cross-references]
GO: 0004784

[References]
Zelko IN et al. Superoxide dismutase multigene family: a comparison of the CuZn-SOD (SOD1), Mn-SOD (SOD2), and EC-SOD (SOD3) gene structures, evolution, and expression. Free Radic Biol Med 33:337-49 (2002) doi:10.1016/S0891-5849(02)00905-X
Folz RJ and Crapo JD. Extracellular superoxide dismutase (SOD3): tissue-specific expression, genomic characterization, and computer-assisted sequence analysis of the human EC SOD gene. Genomics 22:162-71 (1994) PMID:7959763
